Caption: Enolase, in the glycolytic pathway, is involved in the breakdown of glucose into two pyruvate molecules and the high-energy compounds ATP and cofactor NADH, providing energy and material basis for cell metabolism and various life activities. Under normoxic conditions (left panel), most of the cellular energy is obtained from oxidative phosphorylation in the mitochondria with O2 as the terminal electron receiver in the electron transport chain to generate ∼34 ATPs/glucose molecule. However, in the absence of O2 or under reduced oxygen conditions (hypoxia, right panel), cells resort to substrate level phosphorylation by increasing the rate of glycolysis to generate ATPs from the process. The expressions and activities of glycolytic enzymes hexokinase, enolase and pyruvate kinase are elevated to facilitate the process. Cell damaging and cancer promoting factors, including ROS, are by-products of such inefficient cellular respiratory process.
Paper: Multifunctional neuron-specific enolase: its role in lung diseases. Cai-Ming Xu, et al. Biosci Rep. 2019 Nov 29;39(11):BSR20192732. PMC6859115, F1
Pathway figure: Multifunctional neuron-specific enolase: its role in lung diseases
